Organism: Homo sapiens
Category: Drug Action

Description:
Pibrentasvir is a direct acting antiviral agent and Hepatitis C virus (HCV) nonstructural protein 5A inhibitor that targets the the viral RNA replication and viron assembly. In combination with Glecaprevir. Hepatitis C virus lipoviroparticles enter target hepatocytes via receptor-mediated endocytosis. The lipoviroparticles attach to LDL-R and SR-B1, and then the virus binds to CD81 and subsequently claudin-1 and occludin, which mediate the late steps of viral entry. The virus is internalized by clathrin-dependent endocytosis. RNA is released from the mature Hepatitis C virion and translated at the rough endoplasmic reticulum into a single Genome polyprotein. The genome polyprotein is cleaved by host and viral proteases into 10 viral proteins. The nucleocapsid protein core and the two envelope proteins E1 and E2 form the N terminus of the polyprotein and are the structural components of HCV virions. The precursor also gives rise to the viroporin p7 and six non-structural (NS) proteins. Pibrentasvir is an inhibitor of the Hepatitis C Virus (HCV) Nonstructural protein 5A, which is required for viral RNA replication and assembly of HCV virions. The exact mechanism of this protein is unknown. NS5A inhibitors compete with RNA for binding at this site. Viral RNA replication complexes localize to lipid raft-containing, detergent-resistant membranes created by the viral protein NS4B.ding site is exposed. For full viral replication and maturation, replication complexes need to be in close proximity to lipid droplets, which requires the protein nonstructural protein 5A. Without the lipid droplet due to inhibition of nonstructural protein 5A, full viral RNA replication is unable to occur. Envelope glycoproteins are acquired through budding into the endoplasmic reticulum lumen. The immature, non-infective virions are released via the cellular golgi apparatus.

Proteins:
Solute carrier organic anion transporter family member 1B1 (SLCO1B1, Q9Y6L6)

Compounds and other labels in the diagram:
Liver; Magnesium; Protein; Ribosome; Zinc (II) ion

References:
PMID 21497514, PMID 28193664, PMID 18524832

Pathway: Pibrentasvir Action Pathway (PW127521)